Pathway figure: Adenosine monophosphate-activated protein kinase pathway in hepatic fuel metabolism
Paper: AMPK-associated signaling to bridge the gap between fuel metabolism and hepatocyte viability. Yoon Mee Yang, et al. World J Gastroenterol. 2010 Aug 14;16(30):3731-3742. PMC2921082, Figure 1
Automatic matches of the figure's words to Homo sapiens gene names (unchecked): IRS1, IRS2, TSC2, TSC1, MTOR

Caption: Adenosine monophosphate-activated protein kinase pathway in hepatic fuel metabolism. Adenosine monophosphate-activated protein kinase (AMPK), a metabolic energy sensor, negatively regulates protein synthesis through inhibition of the mammalian target of rapamycin (mTOR)-S6 kinase-1 (S6K1) pathway. The inhibitory effect of AMPK on liver X receptor-α (LXRα)-dependent triglyceride synthesis is opposed by the action of S6K1. AMPK also shuts down glycogen synthesis via inhibitory phosphorylation of glycogen synthase. AMPK as a fuel sensor induces glucose transport and fat oxidation in response to metabolic stress such as energy deprivation, and also increases mitochondrial biogenesis. AMPK counteracts energy depletion by stimulating energy production and limiting energy utilization. Endocannabinoids such as 2-arachidonoylglycerol derived from hepatic stellate cells decrease AMPK phosphorylation resulting in downregulation of lipogenic action. 2-AG: 2-arachidonoylglycerol; CB1R: Cannabinoid 1 receptor; HSC: Hepatic stellate cell; IR: Insulin receptor; Raptor: Regulatory-associated protein of mTOR; IRS1: Insulin receptor substrate-1; PI3K: Phosphoinositide-3 kinase; TSC1: Tuberous sclerosis complex 1; pS: Phospho-serine; pT: Phospho-threonine; SREBP-1c: Sterol regulatory element binding protein-1c.
